BioModels BIOMD0000000749: Reppas2015 - tumor control via alternating immunostimulating and immunosuppressive phases

Organism: Homo sapiens
Publication: PMID 26305801
Annotated as: GO:0002418

The paper describes a model of tumor control via alternating immunostimulating and immunosuppressive phases. Created by COPASI 4.25 (Build 207)
This model is described in the article: In silico tumor control induced via alternating immunostimulating and immunosuppressive phases AI Reppas, JCL Alfonso, and H Hatzikirou Virulence 7:2, 174--186
Abstract: Despite recent advances in the field of Oncoimmunology, the success potential of immunomodulatory therapies against cancer remains to be elucidated. One of the reasons is the lack of understanding on the complex interplay between tumor growth dynamics and the associated immune system responses. Toward this goal, we consider a mathematical model of vascularized tumor growth and the corresponding effector cell recruitment dynamics. Bifurcation analysis allows for the exploration of model’s dynamic behavior and the determination of these parameter regimes that result in immune-mediated tumor control. In this work, we focus on a particular tumor evasion regime that involves tumor and effector cell concentration oscillations of slowly increasing and decreasing amplitude, respectively. Considering a temporal multiscale analysis, we derive an analytically tractable mapping of model solutions onto a weakly negatively damped harmonic oscillator. Based on our analysis, we propose a theory-driven intervention strategy involving immunostimulating and immunosuppressive phases to induce long-term tumor control.

Compartments: tumor microenvironment (size 1) NCIT:C94498

Species
- E: initial 1e+06; NCIT:C28241. initial condition 1=2e6, condition 2=1e6 effector cell count
- R: initial 2; CL:0001064. in mm tumor radius
- f: initial 0.414214; fixed; NCIT:C54025. phenomenological scaling function f(R,B)
- E': symbol E_0; initial 10; fixed; NCIT:C28241. effector cell count/1e5 easier for plotting

Reactions
1. tumor growth: (nothing) => R
   rate = tumor_microenvironment * tumor_growth_0(lm, B, R)
   GO:0008283
2. tumor death: R => (nothing)
   rate = tumor_microenvironment * tumor_death_0(la, R)
   GO:0008219
3. tumor killing: R => (nothing)
   modifiers: E' (raises the rate), f (raises the rate)
   rate = tumor_microenvironment * killing(c, E_0, R, f)
   GO:0001909
4. tumor nutrient supply: (nothing) => R
   rate = tumor_microenvironment * nutrience(lm, B, ld, R)
   GO:0008283
5. effector stimulation: (nothing) => E
   modifier: R (raises the rate)
   rate = tumor_microenvironment * stimulation(r, R, E, k)
   GO:0070661
6. effector exhaustion: E => (nothing)
   modifiers: R (raises the rate), f (raises the rate)
   rate = tumor_microenvironment * effector_exhaustion_0(d1, E, R, f)
   GO:0008219
7. effector death: E => (nothing)
   rate = tumor_microenvironment * d0 * E
   GO:0008219
8. effector source: (nothing) => E
   rate = tumor_microenvironment * Constant_flux__irreversible(sigma)
   GO:0070661
9. tumor nutrient missuply: R => (nothing)
   rate = tumor_microenvironment * nutrience_0(lm, B, ld, R)
   GO:0008219

Rules and equations
- E_0 = E / 100000
- f = R^(B - 1) / (R^(B - 1) + 1)

Functions
- effector_exhaustion_0(d1, E, R, f) = d1 * E * R * R * R * f
- tumor_death_0(la, R) = la * R / 3
- stimulation(r, R, E, k) = r * R * R * R * E / (k + R * R * R)
- killing(c, E, R, f) = c * E * R * f
- tumor_growth_0(lm, B, R) = lm * B * R / 3
- Constant_flux__irreversible(v) = v
- nutrience(lm, B, ld, R) = lm * (1 - B) * ld / tanh(R / ld)
- nutrience_0(lm, b, ld, R) = lm * (1 - b) * ld * ld / R

Parameters
B = 0.5 1; lm = 1.34 1/d; la = 0.14 1/d; ld = 0.3 1; c = 0.03 1/d; k = 2.72 1; d1 = 0.01 1/d; d0 = 0.37 1/d; sigma = 13000 1/d; r = 0.57 1/d